Organism: Sinorhizobium fredii (strain NBRC 101917 / NGR234)

Member: 7-cyano-7-deazaguanine synthase, gene queC (NGR_b18180), UniProt Q6W2G5, EC 6.3.4.20
  7-carboxy-7-carbaguanine + NH4(+) + 2 ATP => 7-cyano-7-carbaguanine + 2 AMP + 2 diphosphate + 2 H(+) [RHEA:27982]
  7-carboxy-7-carbaguanine + ATP + H(+) => 7-carboxyadenylyl-7-carbaguanine + diphosphate [RHEA:85175]
  7-carboxyadenylyl-7-carbaguanine + NH4(+) => 7-amido-7-carbaguanine + AMP + 2 H(+) [RHEA:85179]
  7-amido-7-carbaguanine + ATP => 7-iminomethyladenylyl-7-carbaguanine + diphosphate [RHEA:85183]
  7-iminomethyladenylyl-7-carbaguanine => 7-cyano-7-carbaguanine + AMP + H(+) [RHEA:85187]
  Cofactors: Zn(2+)
  Evidence for the pathway: by sequence model

Pathway: 7-cyano-7-deazaguanine biosynthesis (purine metabolism) in Sinorhizobium fredii (strain NBRC 101917 / NGR234).
